# Fletazepam (USAN/INN)
KEGG drug D04191

[Properties]
- Formula: C17H13ClF4N2
- Exact mass: 356.0703
- Mol weight: 356.74

[Efficacy]
- Skeletal muscle relaxant

[Cross-references]
- CAS: 34482-99-0
- PubChem: 47206137
- LigandBox: D04191
- J-GLOBAL: J19.860I
